IGF1
Type: protein
Organism: Homo sapiens
Identifier: P05019
Protein name: Insulin-like growth factor 1

Curated causal relations that act on it:
HNF1A (Hepatocyte nuclear factor 1-alpha) increases the expression of IGF1 by transcriptional regulation.
  Evidence (PMID 10050749; Homo sapiens): Growth hormone induces insulin-like growth factor-I gene transcription by a synergistic action of STAT5 and HNF-1α

HOXA9 (Homeobox protein Hox-A9) increases the expression of IGF1 by transcriptional regulation (indirect).
  Evidence (PMID 25252870; Homo sapiens): Hoxa9bound directly to the putative promoter and a dnase-hypersensitive region in the first intron of the igf1 gene. Transcription rates of the igf1 gene paralleledhoxa9activity

PPARGC1A (Peroxisome proliferator-activated receptor gamma coactivator 1-alpha) increases the expression of IGF1 by transcriptional regulation.
  Evidence (PMID 23217713; Mus musculus): PGC-1 alpha specifically induces IGF1 and represses myostatin, and expression of PGC-1a 4 in vitro and in vivo induces robust skeletal muscle hypertrophy

SOX17/POU5F1 (complex: POU5F1, SOX17) increases the expression of IGF1 by transcriptional regulation.
  Evidence (PMID 31583686): Both SOX2 and SOX17 are able to partner with OCT4 and, as a consequence, recognize and bind specific binding motifs.6, 7 In human and mouse ESCs, SOX2/OCT4 bind to canonical motifs (CTTTGTCATGCAAAT-like), which are composite SOX (CATTGTC-like) and OCT (ATGCAAAT-like) motifs This way SOX17 and SOX2 regulate a common set of pluripotency and GC-related genes (PRDM14, DPPA4, TDGF1, NANOG, LIN28A, TRIM71, OTX2, PIM2) (Fig. 6). Additionally, in TCam-2 cells SOX17 binds to compressed motifs or SOX motifs (not bound by SOX2 in ECs), thereby regulating the PGC specifiers PRDM1 and TFAP2C, the GC-related genes NANOS3 and BMP7 and the cancer-related genes MYC and IGF1 (Fig. 6). In 2102EP cells, SOX2 further binds canonical elements or SOX motifs (not bound by SOX17 in TCam-2), regulating additional pluripotency genes (GDF3, LEFTY2, SALL4, SOX2 and POU5F1) (Fig. 6).

STAT5A (Signal transducer and activator of transcription 5A) increases the expression of IGF1 by transcriptional regulation.
  Evidence (PMID 10050749; Homo sapiens, HEP-3B cell): Growth hormone induces insulin-like growth factor-I gene transcription by a synergistic action of STAT5 and HNF-1α

MIR1-1 (microRNA) down-regulates the quantity of IGF1 by post transcriptional regulation.
  Evidence (PMID 25477897; Homo sapiens): The down-regulation of miR-29b is thought to promote DNA hypermethylation in AML since miR-29b can directly target DNMT3A, DNMT3B, and Sp1 (a transcriptional regulator of DNMT1